Organism: Homo sapiens (Human)

Member: L-fucose dehydrogenase, gene HSD17B14, UniProt Q9BPX1, EC 1.1.1.122
  L-fucose + NAD(+) => L-fucono-1,5-lactone + NADH + H(+) [RHEA:81515] PMID:38944119
  D-arabinose + NAD(+) => D-arabinono-1,5-lactone + NADH + H(+) [RHEA:81519] PMID:38944119
  L-galactose + NAD(+) => L-galactono-1,5-lactone + NADH + H(+) [RHEA:81523] PMID:38944119
  Location: Cytoplasm
  Function: Catalyzes the NAD(+)-dependent oxidation of L-fucose, yielding L-fucono-1,5-lactone, which rapidly converts spontaneously to L-fucone-1,4-lactone. Can also act on D-arabinose and L-galactose, with lower catalytic efficiency (PubMed:38944119). Does not use NADPH (PubMed:38944119). May be the initial enzyme of the L-fucose degradation pathway in mammals (PubMed:17067289, PubMed:38944119).
  Evidence for the pathway: curator inference

Pathway: L-fucose degradation (carbohydrate degradation) in Homo sapiens (Human).
